Organism: Mus musculus

Ligands in cell-cell communication lists:
Agrn (Agrin): listed by Baccin 2020, Cain 2020, CellTalkDB, ConnectomeDB2025, LIANA mouse consensus, Skelly 2018; membrane ligand; curators' verdict: not expressed; PMID 18848351
Apoe (Apolipoprotein E): listed by ConnectomeDB2025, LIANA mouse consensus; inferred from the human pair; PMID 17889837
App (Amyloid-beta precursor protein): listed by CellTalkDB, ConnectomeDB2025; PMID 23986861
Dkk1 (Dickkopf-related protein 1): listed by ConnectomeDB2025, LIANA mouse consensus; inferred from the human pair; PMID 19936252
Sost (Sclerostin): listed by ConnectomeDB2025, LIANA mouse consensus; inferred from the human pair; PMID 19936252
Sostdc1 (Sclerostin domain-containing protein 1): listed by ConnectomeDB2025, LIANA mouse consensus; PMID 19116665
Colq (Acetylcholinesterase collagenic tail peptide): listed by ConnectomeDB2025; inferred from the human pair; PMID 37356721
F8 (Coagulation factor VIII): listed by LIANA mouse consensus
M0QWP1: listed by OmniPath ligrecextra; stimulation; PMID 18848351, 37252960, 23458718
Wnt7a (Protein Wnt-7a): listed by CellTalkDB; PMID 16207730

Receptor: Lrp4
Protein name: Low-density lipoprotein receptor-related protein 4